Pathway figure: Synergistic effects of TIGIT and PD-1 immune checkpoints and co-inhibition therapy
Paper: TIGIT in cancer: from mechanism of action to promising immunotherapeutic strategies. Haozhe Cui, et al. Cell Death Dis. 2025 Dec;16(1). PMC12402281, F2
Automatic matches of the figure's words to Homo sapiens gene names (unchecked): CD274, PTPN11, PDCD1, RPL17, PVR, CD226, TIGIT

Caption: A Both TIGIT and PD-1 inhibit signaling from the immune-activating receptor CD226. PD-1 binds to PD-L1 and recruits SHP2, ultimately leading to the inhibition of intracellular signaling from CD226. TIGIT accomplishes this extracellularly by competing with CD226 and disrupting the structure of the CD226 dimer. B Using antibodies to inhibit the PD-1/PD-L1 pathway increases TIGIT expression, leading to immune inhibition. C Combination of anti-TIGIT and anti-PD-1 antibodies can release the inhibition of CD226 signaling and activate T cells. D Bispecific antibodies (bsAbs) inhibit both TIGIT and PD-1/PD-L1 and bridge immune cells and tumor cells. Created in https://BioRender.com
